MNXR164618: reaction in the MetaNetX namespace

Reaction: superoxide (MNXM1107906) [side 1] = O2 (MNXM735438) [side 1] + e(-) (MNXM861) [side 2]
Not balanced or not checked. Transport between compartments.
Compounds:
- superoxide (MNXM1107906; chebi:18421), O2, charge -1, SMILES [O][O-]
- O2 (MNXM735438; chebi:15379), O2, charge 0, SMILES O=O
- e(-) (MNXM861; chebi:10545)

The same reaction in each source database:
- MetaCyc RXN-20149: dioxygen [outside] + E- [inside] => superoxide [outside]
